ent-kaurenoic acid monooxygenase  (Ent-kaurenoic acid oxidase 1, KAO1, UniProt O23051)

Organism: Arabidopsis thaliana
EC: 1.14.14.107

Reactions catalysed:
ent-kaurenoate + Reduced flavoprotein + Oxygen => ent-7α-Hydroxykaur-16-en-19-oic acid + Oxidized flavoprotein + Water
ent-7α-Hydroxykaur-16-en-19-oic acid + Reduced flavoprotein + Oxygen => Gibberellin A12 7-aldehyde + Oxidized flavoprotein + 2 Water
ent-7α-Hydroxykaur-16-en-19-oic acid + Reduced flavoprotein + Oxygen => 6β,7β-Dihydroxykaurenoic acid + Oxidized flavoprotein + Water
Gibberellin A12 7-aldehyde + Reduced flavoprotein + Oxygen => Gibberellin A12 + Oxidized flavoprotein + Water

Function:
Catalyzes three successive oxidations of ent-kaurenoic acid giving gibberellin 12 (GA12), a key step in gibberellins (GAs) biosynthesis. GAs, which are involved many processes, including stem elongation, play a central role in plant development.